S-adenosylmethioninamine biosynthesis in Escherichia coli O7:K1 (strain IAI39 / ExPEC)

Class: Amine and polyamine biosynthesis

Sub-pathway: S-adenosylmethioninamine from S-adenosyl-L-methionine
Step 1 of 1: S-adenosylmethionine decarboxylase proenzyme, gene speD (ECIAI39_0120), UniProt B7NI80, EC 4.1.1.50
  S-adenosyl-L-methionine + H(+) = S-adenosyl 3-(methylsulfanyl)propylamine + CO2 [RHEA:15981]
  Cofactors: pyruvate
  Evidence for the pathway: by sequence model
